Pathway figure: IL-33 receptor ST2 regulates the cognitive impairments associated with experimental cerebral malaria
Paper: IL-33 receptor ST2 regulates the cognitive impairments associated with experimental cerebral malaria. Flora Reverchon, et al. PLoS Pathog. 2017 Apr;13(4):e1006322. PMC5407765, F9
Text mining of the figure suggests these Homo sapiens genes: CXCL9, CXCL10, IL33, ST2

Caption: In the CNS IL-33 is expressed by endothelial cells, astrocytes and prominently by oligodendrocytes. After PbA-infection, IL-33 induces IL-1β release by microglia, contributing to the high levels of IL-1β, TNF-α and IFN-γ production seen at an early stage of infection. The neuroinflammatory response induced by IL-33/ST2 pathway alters neuroblast proliferation, associated with neurogenesis impairment and cognitive defects. In addition, IL-1-β induced by microglia, in turns stimulates oligodendrocytes to produce high levels of IL-33, leading to an amplification loop. IL-33 overexpression by oligodendrocytes induced an inflammatory context which could affect the myelin structure, as reported after PbA-infection in WT mice [], and this could be responsible for some cognitive impairments. Furthermore, IL-33/ST2 pathway orchestrates CNS glial cell response at an early stage of PbA-infection, promoting CXCL9 and CXCL10 production to recruit, in a second phase the ECM pathogenic CD8+ T cells in cerebral vessels.
